Subunit: HINT1
Organism: Homo sapiens

Complexes listed under this subunit:
1. HINT1 x2 [PDB; PDB:5ipe, PDB:6yqm, PDB:8pai, PDB:6j64, PDB:6j58, PDB:5wa9, PDB:5kma, PDB:6n3y]